Ubiquinone and other terpenoid-quinone biosynthesis
Source: KEGG, through Pathway Commons. Organism: Saccharomyces cerevisiae.
Linked maps: Oxidative phosphorylation; Phenylalanine, tyrosine and tryptophan biosynthesis; Terpenoid backbone biosynthesis
Genes (4): COQ2, COQ3, COQ5, COQ6
Small molecules (31):  Nonaprenyl-4-hydroxybenzoate; (4-hydroxyphenyl)pyruvic acid; 2-Polyprenyl-3-methyl-5-hydroxy-6-methoxy-1,4-benzoquinone; 2-Polyprenyl-3-methyl-6-methoxy-1,4-benzoquinone; 2-Polyprenyl-6-methoxy-1,4-benzoquinone; 2-Polyprenyl-6-methoxyphenol; 2-hexaprenyl-5-hydroxy-6-methoxy-3-methyl-1,4-benzoquinone; 2-hexaprenyl-6-methoxy-1,4-benzoquinone; 2-hexaprenyl-6-methoxy-3-methyl-1,4-benzoquinone; 2-hexaprenyl-6-methoxyphenol; 2-oxoglutaric acid; 3,4-dihydroxy-5-polyprenylbenzoate; 3-Polyprenyl-4-hydroxy-5-methoxybenzoate; 3-demethylubiquinone-9; 3-hexaprenyl-4,5-dihydroxybenzoic acid; 3-hexaprenyl-4-hydroxy-5-methoxybenzoic acid; 4-hydroxybenzoic acid; 5-hydroxy-6-methoxy-3-methyl-2-octaprenyl-1,4-benzoquinone; C05848; L-glutamic acid; L-tyrosine; S-adenosyl-L-homocysteine; S-adenosyl-L-methionine; all-trans-decaprenyl diphosphate; all-trans-hexaprenyl diphosphate; all-trans-nonaprenyl diphosphate; all-trans-polyprenyl diphosphate; diphosphoric acid; ubiquinone-6; ubiquinone-8; ubiquinones
The pairs below are inferred automatically from reactions and complexes. Any citations are for those, not for the pair itself.

Network:
Each of COQ3, COQ6 catalyses a step that precedes the step catalysed by COQ5.
COQ5 catalyses a step that precedes the step catalysed by COQ3, COQ6.
Each of 2-hexaprenyl-6-methoxyphenol, 2-Polyprenyl-6-methoxyphenol is consumed under control of COQ6.
S-adenosyl-L-methionine is consumed under control of COQ3 [PMID 10777520]; COQ5 [PMID 9083049].
Each of  Nonaprenyl-4-hydroxybenzoate, all-trans-hexaprenyl diphosphate, all-trans-nonaprenyl diphosphate, C05848, all-trans-polyprenyl diphosphate is consumed under control of COQ2.
Each of ubiquinones, 3-hexaprenyl-4-hydroxy-5-methoxybenzoic acid, 3-hexaprenyl-4,5-dihydroxybenzoic acid, 3-demethylubiquinone-9, 5-hydroxy-6-methoxy-3-methyl-2-octaprenyl-1,4-benzoquinone, 2-hexaprenyl-5-hydroxy-6-methoxy-3-methyl-1,4-benzoquinone, ubiquinone-6, ubiquinone-8, 3,4-dihydroxy-5-polyprenylbenzoate, 3-Polyprenyl-4-hydroxy-5-methoxybenzoate, 2-Polyprenyl-3-methyl-5-hydroxy-6-methoxy-1,4-benzoquinone is consumed under control of COQ3.
S-adenosyl-L-homocysteine is consumed under control of COQ3, COQ5.
Each of 2-hexaprenyl-6-methoxy-1,4-benzoquinone, 2-Polyprenyl-6-methoxy-1,4-benzoquinone is consumed under control of COQ5, COQ6.
Each of 2-hexaprenyl-6-methoxy-3-methyl-1,4-benzoquinone, 2-Polyprenyl-3-methyl-6-methoxy-1,4-benzoquinone is consumed under control of COQ5.
Each of 4-hydroxybenzoic acid, all-trans-decaprenyl diphosphate is consumed under control of COQ2 [PMID 15153069, 17916383].
Each of 2-hexaprenyl-6-methoxyphenol, 2-Polyprenyl-6-methoxyphenol is used to produce 2-Polyprenyl-6-methoxy-1,4-benzoquinone, 2-hexaprenyl-6-methoxy-1,4-benzoquinone.
S-adenosyl-L-methionine is used to produce 2-Polyprenyl-3-methyl-6-methoxy-1,4-benzoquinone, 2-hexaprenyl-6-methoxy-3-methyl-1,4-benzoquinone, 3-Polyprenyl-4-hydroxy-5-methoxybenzoate, 3-hexaprenyl-4-hydroxy-5-methoxybenzoic acid, ubiquinone-6, ubiquinone-8, ubiquinones; S-adenosyl-L-homocysteine [PMID 1508200, 2686980, 3057511, 3346227, 7989373, 8674114 and 124 more].
 Nonaprenyl-4-hydroxybenzoate is used to produce 4-hydroxybenzoic acid, all-trans-decaprenyl diphosphate, all-trans-hexaprenyl diphosphate, all-trans-nonaprenyl diphosphate, all-trans-polyprenyl diphosphate.
ubiquinones is used to produce 2-Polyprenyl-3-methyl-5-hydroxy-6-methoxy-1,4-benzoquinone, 5-hydroxy-6-methoxy-3-methyl-2-octaprenyl-1,4-benzoquinone, S-adenosyl-L-methionine.
S-adenosyl-L-homocysteine is used to produce 2-Polyprenyl-3-methyl-5-hydroxy-6-methoxy-1,4-benzoquinone, 2-Polyprenyl-6-methoxy-1,4-benzoquinone, 2-hexaprenyl-5-hydroxy-6-methoxy-3-methyl-1,4-benzoquinone, 2-hexaprenyl-6-methoxy-1,4-benzoquinone, 3,4-dihydroxy-5-polyprenylbenzoate, 3-demethylubiquinone-9, 3-hexaprenyl-4,5-dihydroxybenzoic acid, 5-hydroxy-6-methoxy-3-methyl-2-octaprenyl-1,4-benzoquinone, S-adenosyl-L-methionine.
Each of 3-hexaprenyl-4-hydroxy-5-methoxybenzoic acid, 3-Polyprenyl-4-hydroxy-5-methoxybenzoate is used to produce 3,4-dihydroxy-5-polyprenylbenzoate, 3-hexaprenyl-4,5-dihydroxybenzoic acid, S-adenosyl-L-methionine.
Each of all-trans-hexaprenyl diphosphate, all-trans-nonaprenyl diphosphate is used to produce  Nonaprenyl-4-hydroxybenzoate.
Each of L-tyrosine, 2-oxoglutaric acid is used to produce (4-hydroxyphenyl)pyruvic acid, L-glutamic acid.
Each of 3-hexaprenyl-4,5-dihydroxybenzoic acid, 3,4-dihydroxy-5-polyprenylbenzoate is used to produce 3-Polyprenyl-4-hydroxy-5-methoxybenzoate, 3-hexaprenyl-4-hydroxy-5-methoxybenzoic acid, S-adenosyl-L-homocysteine.
3-demethylubiquinone-9 is used to produce S-adenosyl-L-homocysteine, ubiquinone-8.
C05848 is used to produce 4-hydroxybenzoic acid, all-trans-decaprenyl diphosphate, all-trans-polyprenyl diphosphate.
5-hydroxy-6-methoxy-3-methyl-2-octaprenyl-1,4-benzoquinone is used to produce 2-Polyprenyl-3-methyl-6-methoxy-1,4-benzoquinone, 2-hexaprenyl-6-methoxy-3-methyl-1,4-benzoquinone, S-adenosyl-L-homocysteine, ubiquinone-6, ubiquinone-8, ubiquinones.
Each of 2-hexaprenyl-6-methoxy-1,4-benzoquinone, 2-Polyprenyl-6-methoxy-1,4-benzoquinone is used to produce 2-Polyprenyl-3-methyl-6-methoxy-1,4-benzoquinone, 2-Polyprenyl-6-methoxyphenol, 2-hexaprenyl-6-methoxy-3-methyl-1,4-benzoquinone, 2-hexaprenyl-6-methoxyphenol, S-adenosyl-L-homocysteine.
2-hexaprenyl-6-methoxy-3-methyl-1,4-benzoquinone is used to produce 2-Polyprenyl-3-methyl-5-hydroxy-6-methoxy-1,4-benzoquinone, 2-Polyprenyl-6-methoxy-1,4-benzoquinone, 2-hexaprenyl-5-hydroxy-6-methoxy-3-methyl-1,4-benzoquinone, 2-hexaprenyl-6-methoxy-1,4-benzoquinone, 5-hydroxy-6-methoxy-3-methyl-2-octaprenyl-1,4-benzoquinone, S-adenosyl-L-methionine.
2-hexaprenyl-5-hydroxy-6-methoxy-3-methyl-1,4-benzoquinone is used to produce 2-hexaprenyl-6-methoxy-3-methyl-1,4-benzoquinone, S-adenosyl-L-homocysteine, ubiquinone-6, ubiquinone-8.
Each of 4-hydroxybenzoic acid, all-trans-polyprenyl diphosphate, all-trans-decaprenyl diphosphate is used to produce  Nonaprenyl-4-hydroxybenzoate, C05848.
ubiquinone-6 is used to produce 2-hexaprenyl-5-hydroxy-6-methoxy-3-methyl-1,4-benzoquinone, 5-hydroxy-6-methoxy-3-methyl-2-octaprenyl-1,4-benzoquinone, S-adenosyl-L-methionine.
ubiquinone-8 is used to produce 2-Polyprenyl-3-methyl-5-hydroxy-6-methoxy-1,4-benzoquinone, 2-hexaprenyl-5-hydroxy-6-methoxy-3-methyl-1,4-benzoquinone, 3-demethylubiquinone-9, 5-hydroxy-6-methoxy-3-methyl-2-octaprenyl-1,4-benzoquinone, S-adenosyl-L-methionine.
2-Polyprenyl-3-methyl-6-methoxy-1,4-benzoquinone is used to produce 2-Polyprenyl-3-methyl-5-hydroxy-6-methoxy-1,4-benzoquinone, 2-Polyprenyl-6-methoxy-1,4-benzoquinone, 2-hexaprenyl-6-methoxy-1,4-benzoquinone, 5-hydroxy-6-methoxy-3-methyl-2-octaprenyl-1,4-benzoquinone, S-adenosyl-L-methionine.
2-Polyprenyl-3-methyl-5-hydroxy-6-methoxy-1,4-benzoquinone is used to produce 2-Polyprenyl-3-methyl-6-methoxy-1,4-benzoquinone, 2-hexaprenyl-6-methoxy-3-methyl-1,4-benzoquinone, S-adenosyl-L-homocysteine, ubiquinone-8, ubiquinones.
COQ2 controls production of  Nonaprenyl-4-hydroxybenzoate, 4-hydroxybenzoic acid, C05848, all-trans-decaprenyl diphosphate, all-trans-hexaprenyl diphosphate, all-trans-nonaprenyl diphosphate, all-trans-polyprenyl diphosphate.
COQ3 controls production of 2-Polyprenyl-3-methyl-5-hydroxy-6-methoxy-1,4-benzoquinone, 2-hexaprenyl-5-hydroxy-6-methoxy-3-methyl-1,4-benzoquinone, 3,4-dihydroxy-5-polyprenylbenzoate, 3-Polyprenyl-4-hydroxy-5-methoxybenzoate, 3-demethylubiquinone-9, 3-hexaprenyl-4,5-dihydroxybenzoic acid, 3-hexaprenyl-4-hydroxy-5-methoxybenzoic acid, 5-hydroxy-6-methoxy-3-methyl-2-octaprenyl-1,4-benzoquinone, S-adenosyl-L-methionine, ubiquinone-6, ubiquinone-8, ubiquinones; S-adenosyl-L-homocysteine [PMID 10777520].
COQ5 controls production of 2-Polyprenyl-3-methyl-6-methoxy-1,4-benzoquinone, 2-Polyprenyl-6-methoxy-1,4-benzoquinone, 2-hexaprenyl-6-methoxy-1,4-benzoquinone, 2-hexaprenyl-6-methoxy-3-methyl-1,4-benzoquinone, S-adenosyl-L-methionine; S-adenosyl-L-homocysteine [PMID 9083049].
COQ6 controls production of 2-Polyprenyl-6-methoxy-1,4-benzoquinone, 2-Polyprenyl-6-methoxyphenol, 2-hexaprenyl-6-methoxy-1,4-benzoquinone, 2-hexaprenyl-6-methoxyphenol.
2-hexaprenyl-6-methoxyphenol reacts with 2-Polyprenyl-6-methoxyphenol.
S-adenosyl-L-methionine reacts with 2-Polyprenyl-3-methyl-5-hydroxy-6-methoxy-1,4-benzoquinone, 2-Polyprenyl-6-methoxy-1,4-benzoquinone, 2-hexaprenyl-5-hydroxy-6-methoxy-3-methyl-1,4-benzoquinone, 2-hexaprenyl-6-methoxy-1,4-benzoquinone, 3,4-dihydroxy-5-polyprenylbenzoate, 3-demethylubiquinone-9, 3-hexaprenyl-4,5-dihydroxybenzoic acid, 5-hydroxy-6-methoxy-3-methyl-2-octaprenyl-1,4-benzoquinone.
 Nonaprenyl-4-hydroxybenzoate reacts with  Nonaprenyl-4-hydroxybenzoate, C05848, diphosphoric acid.
ubiquinones reacts with S-adenosyl-L-homocysteine, ubiquinone-8.
S-adenosyl-L-homocysteine reacts with 2-Polyprenyl-3-methyl-6-methoxy-1,4-benzoquinone, 2-hexaprenyl-6-methoxy-3-methyl-1,4-benzoquinone, 3-Polyprenyl-4-hydroxy-5-methoxybenzoate, 3-hexaprenyl-4-hydroxy-5-methoxybenzoic acid, ubiquinone-6, ubiquinone-8.
3-hexaprenyl-4-hydroxy-5-methoxybenzoic acid reacts with 3-Polyprenyl-4-hydroxy-5-methoxybenzoate.
all-trans-hexaprenyl diphosphate reacts with 4-hydroxybenzoic acid, all-trans-decaprenyl diphosphate.
L-tyrosine reacts with 2-oxoglutaric acid.
3-hexaprenyl-4,5-dihydroxybenzoic acid reacts with 3,4-dihydroxy-5-polyprenylbenzoate.
all-trans-nonaprenyl diphosphate reacts with 4-hydroxybenzoic acid.
C05848 reacts with  Nonaprenyl-4-hydroxybenzoate, diphosphoric acid.
5-hydroxy-6-methoxy-3-methyl-2-octaprenyl-1,4-benzoquinone reacts with 2-Polyprenyl-3-methyl-5-hydroxy-6-methoxy-1,4-benzoquinone, 2-hexaprenyl-5-hydroxy-6-methoxy-3-methyl-1,4-benzoquinone.
2-hexaprenyl-6-methoxy-1,4-benzoquinone reacts with 2-Polyprenyl-6-methoxy-1,4-benzoquinone.
2-hexaprenyl-6-methoxy-3-methyl-1,4-benzoquinone reacts with 2-Polyprenyl-3-methyl-6-methoxy-1,4-benzoquinone.
Each of diphosphoric acid,  Nonaprenyl-4-hydroxybenzoate reacts with  Nonaprenyl-4-hydroxybenzoate, C05848.
4-hydroxybenzoic acid reacts with all-trans-polyprenyl diphosphate; all-trans-decaprenyl diphosphate [PMID 15153069, 17916383].
 Nonaprenyl-4-hydroxybenzoate reacts with C05848.
ubiquinone-6 reacts with ubiquinone-8.
all-trans-polyprenyl diphosphate reacts with all-trans-decaprenyl diphosphate.